SynGO synapse annotation of Oxt
Organism: Rattus norvegicus
Type: Gene Ontology causal activity model
Rationale: Figure 1: immunogold EM showed neuropeptide oxytocin (OXT) localization to presynaptic large dense core vesicles. Experimental description: From results, Figure 1 legend: "Electron micrographs of oxytocin-immunoreactive terminals contacting dendrites in the rat SON" "incubated in rabbit sera against oxytocin, diluted 1:1000 (developed by A. Burlet (PMID:6604239) using synthetic oxytocin glutaraldehyde coupled to thyroglobulin as immunogen)"
Gene products: Oxt

Annotated activities:
1. activity of Oxt [electron microscopy, immunodetection assay: PMID 3883189]
   occurs in: neuronal dense core vesicle [PMID 3883189]